Pathway figure: In Search of New Therapeutics—Molecular Aspects of the PCOS Pathophysiology: Genetics, Hormones, Metabolism and Beyond
Paper: In Search of New Therapeutics—Molecular Aspects of the PCOS Pathophysiology: Genetics, Hormones, Metabolism and Beyond. Agata Wawrzkiewicz-Jałowiecka, et al. Int J Mol Sci. 2020 Oct;21(19):7054. PMC7582580, Figure 2
Automatic matches of the figure's words to Homo sapiens gene names (unchecked): CGA, LHB, CYP11A1, FSHB

Caption: Depiction of the organization and regulation of the major steroid biosynthetic pathways in the small antral follicle of the ovary according to the 2-gonadotropin, 2-cell model of ovarian steroidogenesis, taken and captioned from [] with permission of the Oxford University Press. LH stimulates androgen formation within theca cells via the steroidogenic pathway common to the gonads and adrenal glands. FSH regulates estradiol biosynthesis from androgen by granulosa cells. Long-loop negative feedback of estradiol on gonadotropin secretion does not readily suppress LH at physiological levels of estradiol and stimulates LH under certain circumstances. Androgen formation in response to LH appears to be modulated by intraovarian feedback to the levels of 17-hydroxylase and 17,20-lyase, both of which are activities of CYP type 17A1, which is expressed only in theca cells. The relative quantity of androstenedione formation via 17OHP (dotted arrow) in the intact follicle is probably small, as is the amount of progesterone formed from granulosa cell CYP type 11A activity in response to FSH (data not shown). Additionally, 17 HSD2 activity is minor in the ovary, and estradiol is primarily formed from androstenedione. Androgens and estradiol inhibit (minus signs), and inhibin, insulin and IGF-1 (IGF) stimulate (plus signs) 17-hydroxylase and 17,20-lyase activities.
